ZBTB11-AS1 (Homo sapiens): relations recorded in Comparative Toxicogenomics Database

ZBTB11-AS1 is affected by acrylamide [PMID 32763439]; aristolochic acid A [PMID 33212167]; methotrexate [PMID 24449571]; silicon dioxide [PMID 25895662]; sodium arsenite [PMID 25879800].